PHLDA3 (pleckstrin homology-like domain, family A, member 3)
Signalling relations curated in SPIKE. Organism: Homo sapiens.

Interacts with: ARMC6 (Y2H) [PMID 17145710]; TUBGCP4 (IP) [PMID 17353931]; NDUFA6 (Y2H) [PMID 17145710, 17353931]; SAAL1 (Y2H) [PMID 17145710]; MMS19 (Y2H) [PMID 17145710, 17353931]; TPM3 (IP) [PMID 17353931]; SMC4 (Y2H) [PMID 17145710]; BAZ1B (Y2H) [PMID 17145710, 17353931]; PDCD6IP (Y2H) [PMID 17145710, 17353931]; CIAO2B (Y2H) [PMID 17145710, 17353931]; SSR4 (Y2H) [PMID 17145710, 17353931]; SSR3 (Y2H) [PMID 17145710, 17353931]; COPG2 (Y2H) [PMID 17145710]; DYNC1H1 (Y2H) [PMID 17145710, 17353931]; VAMP7 (Y2H) [PMID 17145710, 17353931]; SLC3A2 (Y2H) [PMID 17145710, 17353931]; ATP5MG (Y2H) [PMID 17145710, 17353931]; GNL3 (Y2H) [PMID 17145710, 17353931]; SNRPF (Y2H) [PMID 17145710]; IPO4 (Y2H) [PMID 17145710, 17353931]; IPO11 (Y2H) [PMID 17145710]; ZW10 (Y2H) [PMID 17145710, 17353931]; NME3 (Y2H) [PMID 17145710, 17353931]; RUNX1-IT1 (Y2H) [PMID 17145710]; NUBP2 (Y2H) [PMID 17145710]
Interacts with: BRINP1 (IP) [PMID 17353931]; ARCN1 (Y2H) [PMID 17145710, 17353931]; NTRK1 (Y2H) [PMID 17145710]; PHLDA3 (IP) [PMID 17353931]; PHLDA3 (IP) [PMID 17353931]; TNPO3 (Y2H) [PMID 17145710, 17353931]; MRPS10 (Y2H) [PMID 17145710, 17353931]; RARS2 (IP) [PMID 17353931]; ATXN10 (Y2H) [PMID 17145710, 17353931]; SRPRB (Y2H) [PMID 17145710]; SFXN1 (Y2H) [PMID 17145710]; PRPF6 (Y2H) [PMID 17145710, 17353931]; SAMHD1 (Y2H) [PMID 17145710]; GCLM (Y2H) [PMID 17145710, 17353931]; IDH3B (Y2H) [PMID 17145710]; DNAJA3 (Y2H) [PMID 17145710, 17353931]; NUP93 (Y2H) [PMID 17145710, 17353931]; MYO1A (Y2H) [PMID 17145710, 17353931]; TFB2M (Y2H) [PMID 17145710]; MYO1D (Y2H) [PMID 17145710, 17353931]; DNAJB6 (Y2H) [PMID 17145710, 17353931]; TMEM33 (Y2H) [PMID 17145710]; EFTUD2 (Y2H) [PMID 17145710, 17353931]; TOMM22 (Y2H) [PMID 17145710]; DNAAF5 (Y2H) [PMID 17145710, 17353931]
Interacts with: EHD4 (Y2H) [PMID 17145710]; IGBP1 (Y2H) [PMID 17145710]; UFL1 (Y2H) [PMID 17145710]; DAB2IP (IP) [PMID 17353931]; QARS1 (Y2H) [PMID 17145710]; NPAS1 (IP) [PMID 17353931]; NCAPG2 (IP) [PMID 17353931]; DLC1 (IP) [PMID 17353931]; MAPRE2 (Y2H) [PMID 17145710]; SF3B6 (Y2H) [PMID 17145710, 17353931]; SLC25A12 (Y2H) [PMID 17145710, 17353931]; RFXANK (Y2H) [PMID 17145710, 17353931]; DPM1 (Y2H) [PMID 17145710]; LRRC26 (IP) [PMID 17353931]; CCAR2 (Y2H) [PMID 17145710]; NOC2L (Y2H) [PMID 17145710]; POLR1C (IP) [PMID 17353931]; TMEM11 (Y2H) [PMID 17145710, 17353931]; IGFBP1 (IP) [PMID 17353931]; MCM5 (Y2H) [PMID 17145710, 17353931]; XPO4 (Y2H) [PMID 17145710, 17353931]; PDXDC1 (IP) [PMID 17353931]; ARL1 (Y2H) [PMID 17145710]; SEC63 (Y2H) [PMID 17145710, 17353931]; UNC45A (Y2H) [PMID 17145710, 17353931]
Interacts with: WWC3 (Y2H) [PMID 17145710, 17353931]; NUP205 (Y2H) [PMID 17145710, 17353931]; MRPS16 (Y2H) [PMID 17145710, 17353931]; MAGED2 (IP) [PMID 17353931]; LRPPRC (Y2H) [PMID 17145710, 17353931]; FASTKD2 (Y2H) [PMID 17145710, 17353931]; CUL4A (Y2H) [PMID 17145710]; TTC27 (Y2H) [PMID 17145710, 17353931]; DDX5 (Y2H) [PMID 17145710, 17353931]; DYNLL1 (Y2H) [PMID 17145710]; DYNLRB1 (Y2H) [PMID 17145710, 17353931]; HNRNPM (Y2H) [PMID 17145710, 17353931]; IMMT (Y2H) [PMID 17145710, 17353931]; XPO5 (Y2H) [PMID 17145710, 17353931]; HLTF (Y2H) [PMID 17145710, 17353931]; ATP6V1H (Y2H) [PMID 17145710, 17353931]; MTHFD1L (Y2H) [PMID 17145710, 17353931]; AHSA1 (Y2H) [PMID 17145710, 17353931]; LBR (Y2H) [PMID 17145710, 17353931]; RPL38 (Y2H) [PMID 17145710]; RP1 (IP) [PMID 17353931]; RFC2 (Y2H) [PMID 17145710]; RFC3 (Y2H) [PMID 17145710]; RAB5IF (Y2H) [PMID 17145710, 17353931]; CCDC47 (Y2H) [PMID 17145710, 17353931]
Interacts with: RPN2 (Y2H) [PMID 17145710, 17353931]; MYO1C (Y2H) [PMID 17145710, 17353931]